Reaction: L-valine (MNXM199) + O2 (MNXM735438) + NADPH (MNXM738702) = N-hydroxy-L-valine (MNXM3069) + NADP(+) (MNXM5) + H2O (WATER)
Mass and charge balanced.
Compounds:
- L-valine (MNXM199; chebi:57762), C5H11NO2, charge 0, SMILES CC(C)[C@H]([NH3+])C(=O)[O-]
- O2 (MNXM735438; chebi:15379), O2, charge 0, SMILES O=O
- NADPH (MNXM738702; chebi:57783), C21H26N7O17P3, charge -4, SMILES NC(=O)C1=CN([C@@H]2O[C@H](COP(=O)([O-])OP(=O)([O-])OC[C@H]3O[C@@H](N4C=NC5=C4N=CN=C5N)[C@H](OP(=O)([O-])[O-])[C@@H]3O)[C@@H](O)[C@H]2O)C=CC1
- N-hydroxy-L-valine (MNXM3069; chebi:61140), C5H10NO3, charge -1, SMILES CC(C)[C@H](NO)C(=O)[O-]
- NADP(+) (MNXM5; chebi:58349), C21H25N7O17P3, charge -3, SMILES NC(=O)C1=CC=C[N+]([C@@H]2O[C@H](COP(=O)([O-])OP(=O)([O-])OC[C@H]3O[C@@H](N4C=NC5=C4N=CN=C5N)[C@H](OP(=O)([O-])[O-])[C@@H]3O)[C@@H](O)[C@H]2O)=C1
- H2O (WATER; mnx:WATER), H2O, charge 0, SMILES [H]O[H]

The same reaction in each source database:
- ModelSEED: NADPH + O2 + L-Valine = H2O + NADP + N-hydroxy-L-valine

Names: valine N-monooxygenase; CYP79D1; CYP79D2; L-valine,NADPH:oxygen oxidoreductase (N-hydroxylating); RXN-5063.c; RXN-5063.v

Source identifiers: ModelSEED rxn24036, ModelSEED rxn24037
MetaNetX MNXR176871
